# p-Cumate
KEGG compound C06578

Properties
- Formula: C10H12O2
- Exact mass: 164.0837
- Mol weight: 164.20

Reactions
- 4-Isopropylbenzaldehyde + NAD+ + H2O <=> p-Cumate + NADH + H+ (R05235, EC 1.2.1.29)
- p-Cumate + Oxygen + NADH + H+ <=> cis-2,3-Dihydroxy-2,3-dihydro-p-cumate + NAD+ (R05247, EC 1.14.12.25)

Pathways
- Xylene degradation (map00622)
- Metabolic pathways (map01100)
- Microbial metabolism in diverse environments (map01120)
- Degradation of aromatic compounds (map01220)

Modules
- Cymene degradation, p-cymene => p-cumate (M00419)
- Cumate degradation, p-cumate => 2-oxopent-4-enoate + 2-methylpropanoate (M00539)

Cross-references
- CAS: 536-66-3
- PubChem: 8807
- ChEBI: 25822 28122
- KNApSAcK: C00036581
- PDB-CCD: 4IA[PDBj]
- J-GLOBAL: J6.354A
